heteropolysaccharide (HePS) biosynthetic gene cluster from Lactobacillus plantarum (MIBiG BGC0001894)

Organism: Lactobacillus plantarum (NCBI taxon 1590)
Biosynthetic class: saccharide
Locus: CP021932.1, positions 1050964-1081260
Annotation: completeness unknown, quality questionable.

Compounds
heteropolysaccharide (HePS)

Genes, in cluster order
CEB41_05085 (AXH03884.1; 216 aa, + strand): hypothetical protein
CEB41_05090 (AXH03885.1; 194 aa, + strand): hypothetical protein
CEB41_05095 (AXH03886.1; 370 aa, + strand): hypothetical protein
CEB41_05100 (AXH03887.1; 266 aa, + strand): glycosyl transferase. predicted role: biosynthetic, additional; domains Glycos_transf_2
CEB41_05105 (AXH03888.1; 342 aa, + strand): sugar phosphotransferase
CEB41_05110 (AXH03889.1; 416 aa, + strand): hypothetical protein
CEB41_05115 (AXH03890.1; 330 aa, + strand): methanolan biosynthesis protein EpsI
CEB41_05120 (AXH03891.1; 281 aa, + strand): glycosyl transferase. predicted role: biosynthetic, additional; domains Glycos_transf_2
CEB41_05125 (AXH03892.1; 473 aa, + strand): hypothetical protein. predicted role: biosynthetic, additional; domains Polysacc_synt
rfbA (CEB41_05130, AXH03893.1; 289 aa, + strand): glucose-1-phosphate thymidylyltransferase. predicted role: biosynthetic, additional; domains NTP_transf_3
rfbC (CEB41_05135, AXH03894.1; 193 aa, + strand): dTDP-4-dehydrorhamnose 3,5-epimerase. predicted role: biosynthetic, additional; domains dTDP_sugar_isom
rfbB (CEB41_05140, AXH03895.1; 342 aa, + strand): dTDP-glucose 4,6-dehydratase. predicted role: biosynthetic, additional; domain order NAD_binding_4
rfbD (CEB41_05145, AXH03896.1; 280 aa, + strand): NAD(P)-dependent oxidoreductase. predicted role: biosynthetic, additional; domain order NAD_binding_4
CEB41_05150 (AXH03897.1; 192 aa, - strand): integrase. predicted role: other
CEB41_05155 (AXH03898.1; 256 aa, + strand): polysaccharide biosynthesis protein. predicted role: biosynthetic, additional
CEB41_05160 (AXH03899.1; 242 aa, + strand): exopolysaccharide biosynthesis protein. predicted role: biosynthetic, additional
CEB41_05165 (AXH03900.1; 257 aa, + strand): tyrosine protein phosphatase
CEB41_05170 (AXH03901.1; 222 aa, + strand): sugar transferase. predicted role: biosynthetic, additional; domains Bac_transf
CEB41_05175 (AXH03902.1; 392 aa, + strand): glycosyl transferase. predicted role: biosynthetic, additional; domains Glycos_transf_1
rfbA (CEB41_05180, AXH03903.1; 289 aa, + strand): glucose-1-phosphate thymidylyltransferase. predicted role: biosynthetic, additional; domains NTP_transf_3
rfbC (CEB41_05185, AXH03904.1; 193 aa, + strand): dTDP-4-dehydrorhamnose 3,5-epimerase. predicted role: biosynthetic, additional; domains dTDP_sugar_isom
rfbB (CEB41_05190, AXH03905.1; 342 aa, + strand): dTDP-glucose 4,6-dehydratase. predicted role: biosynthetic, additional; domain order NAD_binding_4
rfbD (CEB41_05195, AXH03906.1; 288 aa, + strand): dTDP-4-dehydrorhamnose reductase. predicted role: biosynthetic, additional; domain order NAD_binding_4
CEB41_05200 (AXH03907.1; 71 aa, + strand): polysaccharide biosynthesis protein
CEB41_05205 (AXH03908.1; 315 aa, + strand): glycosyl transferase
CEB41_05210 (AXH03909.1; 231 aa, + strand): acetyltransferase. predicted role: biosynthetic, additional
CEB41_05215 (AXH03910.1; 267 aa, + strand): lipopolysaccharide cholinephosphotransferase
CEB41_05220 (AXH03911.1; 293 aa, + strand): glycosyltransferase. predicted role: biosynthetic, additional; domains Glycos_transf_2
CEB41_05225 (AXH03912.1; 337 aa, + strand): hypothetical protein. predicted role: biosynthetic, additional; domains Glycos_transf_2
CEB41_05230 (AXH03913.1; 367 aa, + strand): polysaccharide biosynthesis protein. predicted role: biosynthetic, additional; domains Glycos_transf_1
CEB41_05235 (AXH03914.1; 418 aa, + strand): hypothetical protein
CEB41_05240 (AXH03915.1; 304 aa, + strand): hypothetical protein. predicted role: biosynthetic, additional; domains Glycos_transf_2
CEB41_05245 (AXH03916.1; 510 aa, + strand): hypothetical protein. predicted role: biosynthetic, additional; domains Polysacc_synt

References: PMID 30286997